Relations of Homo sapiens JAK1 in PhosphoSitePlus, through Pathway Commons

JAK1 changes the state of STAT1 [PMID 1281555, 7510216, 7512451, 7514165, 7521688, 7537214 and 183 more]; STAT5A [PMID 7479881, 7489741, 7521688, 7543676, 7568001, 7719937 and 164 more].
JAK1 controls phosphorylation of CD274 [PMID 31305264]; EIF2AK3 [PMID 25113558]; H3C1 [PMID 19783980, 21156283, 21253578, 23312004, 25553095, 26175159 and 3 more]; H3C10 [PMID 19783980, 21156283, 21253578, 23312004, 25553095, 26175159 and 3 more]; H3C11 [PMID 19783980, 21156283, 21253578, 23312004, 25553095, 26175159 and 3 more]; H3C12 [PMID 19783980, 21156283, 21253578, 23312004, 25553095, 26175159 and 3 more]; H3C2 [PMID 19783980, 21156283, 21253578, 23312004, 25553095, 26175159 and 3 more]; H3C3 [PMID 19783980, 21156283, 21253578, 23312004, 25553095, 26175159 and 3 more]; H3C4 [PMID 19783980, 21156283, 21253578, 23312004, 25553095, 26175159 and 3 more]; H3C6 [PMID 19783980, 21156283, 21253578, 23312004, 25553095, 26175159 and 3 more]; H3C7 [PMID 19783980, 21156283, 21253578, 23312004, 25553095, 26175159 and 3 more]; H3C8 [PMID 19783980, 21156283, 21253578, 23312004, 25553095, 26175159 and 3 more]; HADHA [PMID 25814448, 37424790]; MAP3K5 [PMID 19287004]; RIPK1 [PMID 15144186, 18180459, 20007894, 20190765, 20393185, 20562096 and 3 more]; SIRT1 [PMID 29789426]; SNX8 [PMID 29180417]; STAT1 [PMID 1281555, 7510216, 7514165, 7537214, 7544001, 7690989 and 154 more]; STAT5A [PMID 7479881, 7489741, 7543676, 7568001, 7719937, 7719938 and 147 more].
JAK1 has its phosphorylation controlled by JAK3 [PMID 7568005, 10825200, 11641425, 11909529, 12559972, 14625304 and 31 more]; PRKAA1 [PMID 27919027].
JAK1 has its state changed by JAK3 [PMID 7481768, 7568005, 7659163, 8022485, 8124718, 8624803 and 43 more].